# fatty acid oxidation (steareate) (PW001024)

Organism: Escherichia coli K-12 MG1655
Source: ECMDB

## Proteins
3-ketoacyl-CoA thiolase (fadA, b3845, P21151); 3-ketoacyl-CoA thiolase_ (fadI, b2342, P76503); Fatty acid oxidation complex subunit alpha_ (fadJ, b2341, P77399); Probable enoyl-CoA hydratase paaF (paaF, b1393, P76082); Short-chain-fatty-acid--CoA ligase (fadK, b1701, P38135)

## Metabolites
(S)-3-Hydroxyoctadecanoyl-CoA; 3-Oxooctadecanoyl-CoA; Acetyl-CoA; Adenosine monophosphate; Adenosine triphosphate; Coenzyme A; Hydrogen ion; NAD; NADH; Stearic acid; Stearoyl-CoA; Trans-Octadec-2-enoyl-CoA; Water

## Reactions of these enzymes among the pathway's metabolites
1. trans-Octadec-2-enoyl-CoA + Trans-Octadec-2-enoyl-CoA => (S)-3-Hydroxyoctadecanoyl-CoA + Water; enzyme: Probable enoyl-CoA hydratase paaF (paaF)
2. (S)-3-Hydroxyoctadecanoyl-CoA + NAD => NADH + Hydrogen ion + 3-Oxooctadecanoyl-CoA; enzyme: Probable enoyl-CoA hydratase paaF (paaF)
3. 3-Oxooctadecanoyl-CoA + Coenzyme A => Acetyl-CoA + Stearoyl-CoA; enzyme: 3-ketoacyl-CoA thiolase (fadA), 3-ketoacyl-CoA thiolase_ (fadI)
4. Stearic acid + Adenosine triphosphate + Coenzyme A => Adenosine monophosphate + Stearoyl-CoA; enzyme: Short-chain-fatty-acid--CoA ligase (fadK)